# References for The TMEM39A or SUSR2 (TMEM39A) Family (TC 9.B.385)

Li, X., R. Ma, Q. Li, S. Li, H. Zhang, J. Xie, J. Bai, A. Idris, and R. Feng. (2019). Transmembrane Protein 39A Promotes the Replication of Encephalomyocarditis Virus Autophagy Pathway. Front Microbiol 10: 2680.
Luo, S., X. Wang, M. Bai, W. Jiang, Z. Zhang, Y. Chen, and D.K. Ma. (2021). The conserved autoimmune-disease risk gene regulates lysosome dynamics. Proc. Natl. Acad. Sci. USA 118:.
Miao, G., Y. Zhang, D. Chen, and H. Zhang. (2020). The ER-Localized Transmembrane Protein TMEM39A/SUSR2 Regulates Autophagy by Controlling the Trafficking of the PtdIns(4)P Phosphatase SAC1. Mol. Cell 77: 618-632.e5.
Park, J., H. Lee, Q. Tran, K. Mun, D. Kim, Y. Hong, S.H. Kwon, D. Brazil, J. Park, and S.H. Kim. (2017). Recognition of Transmembrane Protein 39A as a Tumor-Specific Marker in Brain Tumor. Toxicol Res 33: 63-69.
Park, S., M. Kim, Y. Hong, H. Lee, Q. Tran, C. Kim, S.H. Kwon, J. Park, J. Park, and S.H. Kim. (2020). Myristoylated TMEM39AS41, a cell-permeable peptide, causes lung cancer cell death. Toxicol Res 36: 123-130.
Tran, Q., J. Park, H. Lee, Y. Hong, S. Hong, S. Park, J. Park, and S.H. Kim. (2017). TMEM39A and Human Diseases: A Brief Review. Toxicol Res 33: 205-209.
Yao, Q., B. Wang, Q. Qin, X. Jia, L. Li, and J.A. Zhang. (2019). Genetic Variants in Gene Are Associated with Autoimmune Thyroid Diseases. DNA Cell Biol 38: 1249-1256.
Zhang, Z., S. Luo, G.O. Barbosa, M. Bai, T.B. Kornberg, and D.K. Ma. (2021). The conserved transmembrane protein TMEM-39 coordinates with COPII to promote collagen secretion and regulate ER stress response. PLoS Genet 17: e1009317.